Candidate Homo sapiens genes, from OCR of the figure and alias matching: FAS, TNFRSF1A, BCL2, TNFRSF10C, BAK1, TNFRSF10B, BAX, TNFRSF10D, TNFRSF10A, TNFRSF1B

Caption: Apoptotic signalling pathways. In the extrinsic pathway, apoptosis can be initiated at the cell surface by ligation of death receptors. This results in the activation of caspase-8 at the death inducing signalling complex (DISC) and, in some circumstances, cleavage of the BH3-only protein BID. In the intrinsic pathway, apoptosis is initiated at the mitochondria and is regulated by BCL2-proteins. Activation of the intrinsic pathway, for example, by cellular stress, results in loss of mitochondrial membrane potential, release of cytochrome c, and activation of caspase-9 in the Apaf-1 containing apoptosome. Both pathways converge into the activation of the executioner caspases, for example, caspase-3. Caspases may be inhibited by the Inhibitor of apoptosis proteins (IAPs).
Paper: Targeting BCL2-Proteins for the Treatment of Solid Tumours. Meike Vogler. Adv Med. 2014;2014:943648. PMC4590949, Figure 1
Pathway figure: Apoptotic signalling pathways
